Possible mechanisms by which RNS modulate the ABA regulation of dormancy
Corrigendum: Nitric Oxide Enables Germination by a Four-Pronged Attack on ABA-Induced Seed Dormancy. Santiago Signorelli, et al. Front Plant Sci. 2018;9:654. PMC5967577, F1

Possible mechanisms by which RNS modulate the ABA regulation of dormancy. In absence of ·NO, the transcription factor ABI5 controls the expression of genes relevant to ensure the dormant state. The expression of ABI5 is induced by the Group VII ETHYLENE RESPONSE FACTORS (ERF) and the activity of ABI5 is promoted by SnRK2 kinases. ABA binds to the PYR/PYL/RCAR receptor to complex PP2C and avoid the inactivation of SnRK2. However, seed imbibition produces an increase of ·NO levels, resulting in a potential increase of different RNS. In this situation, the ABA control of dormancy can be attenuated by four different pathways: (i) the PYR/PYL/RCAR complex can be S-nitrosylated avoiding the interaction with ABA; (ii) ·NO can S-nitrosylate SnRK2 kinases inactivating their kinase activity; (iii) ·NO can target ABI5 to the proteasome by S-nitrosylation affecting the expression of genes under its regulation; and (iv) ·NO also targets the Group VII ERF to the proteasome, via the N-end rule pathway of proteolysis.
